Reaction: (3Z)-hex-3-en-1-ol (MNXM1108072) + NADP(+) (MNXM5) = NADPH (MNXM738702) + hexanal (MNXM8718)
Not balanced or not checked.

The same reaction in each source database:
- ModelSEED: NADP + H+ + 3-Hexenol = NADPH + hexanal

Names: alcohol dehydrogenase [NAD(P)+]; ALCOHOL-DEHYDROGENASE-NADP+-RXN.c.metaexp.CIS-3-HEXENOL_HEXANAL_NADP_NADPH; alcohol dehydrogenase [NAD(P)]; alcohol:NAD(P)+ oxidoreductase; aldehyde reductase (NADPH/NADH); retinal reductase; alcohol dehydrogenase [NAD(P)(+)]
EC numbers: 1.1.1.71 (alcohol dehydrogenase [NAD(P)(+)])
Source identifiers: ModelSEED rxn35748
MetaNetX MNXR181084
